Regulated entity: PAK5
Type: protein
Organism: Homo sapiens
Identifier: Q9P286
Protein name: Serine/threonine-protein kinase PAK 5

Curated causal relations that act on it:
PAK5 (Serine/threonine-protein kinase PAK 5) up-regulates the activity of PAK5 by phosphorylation at His19 (SGPSNFEhRVHTGFD), His22 (SNFEHRVhTGFDPQE).
  Evidence (PMID 12860998; in vitro): Active form of Cdc42, but not Rac1 and Rho, protein was able to activate the purified GST-Pak5 autophosphorylation and kinase activity. Mutations of Pak5, which disrupted the interaction of Cdc42 and Pak5, also abolished the induction of autophosphorylation. The H19L/H22L mutant of Pak5 was insensitive to the Cdc42-induced autophosphorylation.